Category: Voltage-gated potassium channels
Organism: Homo sapiens
Source: scConnect, family

Members (40):
- KCNA1, KCNA10, KCNA2, KCNA3, KCNA4, KCNA5, KCNA6, KCNA7, KCNB1, KCNB2, KCNC1, KCNC2, KCNC3, KCNC4, KCND1, KCND2, KCND3, KCNF1, KCNG1, KCNG2, KCNG3, KCNG4, KCNH1, KCNH2, KCNH3, KCNH4, KCNH5, KCNH6, KCNH7, KCNH8, KCNQ1, KCNQ2, KCNQ3, KCNQ4, KCNQ5, KCNS1, KCNS2, KCNS3, KCNV1, KCNV2